Relations of Homo sapiens TIMM50 in Comparative Toxicogenomics Database, through Pathway Commons
Gene-to-gene relations here were derived automatically, often by joining two papers through a shared chemical. They need not mean that one gene acts on the other.

TIMM50 has its expression controlled by FGF2 [PMID 37664457].
TIMM50 has its state changed by OGA.
TIMM50 is affected by 4,4'-sulfonyldiphenol [PMID 34186270]; 4-phenylbutyric acid [PMID 14583596]; Arsenic [PMID 21291286]; T-2 toxin [PMID 31863870]; acrolein [PMID 32699268]; aflatoxin B1 [PMID 27153756]; all-trans-retinoic acid [PMID 33167477]; alpha-pinene [PMID 32699268]; benzo[a]pyrene [PMID 27901495]; cadmium atom [PMID 23369406]; doxorubicin [PMID 29803840]; enzyme inhibitor [PMID 23301498]; gallic acid [PMID 34408198]; hydralazine [PMID 17183730]; ivermectin [PMID 32959892]; microcystin RR [PMID 19111056]; ozone [PMID 32699268]; perfluorooctane-1-sulfonic acid [PMID 27153767]; perfluorooctanoic acid [PMID 26879310]; pesticide [PMID 28396702]; silicon dioxide [PMID 25895662]; testosterone [PMID 33359661]; valproic acid [PMID 17183730, 29154799]; volatile organic compound [PMID 32699268].